Organism: Homo sapiens

Regulation collected from pathway and interaction resources:
1. Signalling regulators without a cited paper, each activates [this gene product]: BMX [Wang]
2. AR (Androgen receptor) regulates transcription of [this gene product] [HTRIdb; PMID 20610535]
3. HIF1A (Hypoxia-inducible factor 1-alpha) regulates transcription of [this gene product] [HTRIdb; PMID 19828020]
4. hsa-miR-210-3p targets the mRNA of [this gene product] [miRTarBase; PMID 19826008, 36064558]
5. hsa-miR-181a-5p targets the mRNA of [this gene product] [miRTarBase; PMID 28280258]

Intercellular roles and location: intracellular

Target: GPD1L
Identifier: Q8N335
Protein name: Glycerol-3-phosphate dehydrogenase 1-like protein